Mbl2
Organism: Mus musculus
Protein name: Mannose-binding protein C

Receptors in cell-cell communication lists:
- Calcr (Calcitonin receptor): listed by Baccin 2020, Cain 2020, ConnectomeDB2025, LIANA mouse consensus, OmniPath ligrecextra, Skelly 2018; inferred from the human pair; secreted ligand; curators' verdict: not expressed; PMID 11560994
- Cd93 (Complement component C1q receptor): listed by Baccin 2020, Cain 2020, ConnectomeDB2025, LIANA mouse consensus, OmniPath ligrecextra, Skelly 2018; inferred from the human pair; secreted ligand; curators' verdict: not expressed; PMID 9476117
- Lrp1 (Prolow-density lipoprotein receptor-related protein 1): listed by ConnectomeDB2025, LIANA mouse consensus; inferred from the human pair; PMID 11560994, 21054788
- C1qb (Complement C1q subcomponent subunit B): listed by LIANA mouse consensus